Biosynthesis of ustilagic acid in Ustilago maydis 521

Organism: Ustilago maydis 521 (NCBI taxon 237631)
Biosynthetic class: PKS
Locus: NC_026500.1
Annotation: completeness unknown, quality questionable.

Compounds
- ustilagic acid: C36H64O18, 784.4093 Da; SMILES CCCC(CC(=O)OC1[C@H]([C@@H](C(O[C@H]1O[C@H]2[C@@H](C([C@@H](OC2COC(=O)C)OCC(CCCCCCCCCCCCC(C(=O)O)O)O)O)O)CO)O)O)O; database ids pubchem:52922086

Genes, in cluster order
- UMAG_06356 (XP_011392651.1): uncharacterized protein
- UMAG_06357 (XP_011392652.1): uncharacterized protein
- UMAG_10993 (XP_011392735.1): uncharacterized protein
- UMAG_06358 (XP_011392653.1): uncharacterized protein
- UMAG_06359 (XP_011392654.1): uncharacterized protein
- UMAG_06360 (XP_011392655.1): putative RNA binding protein SNU13
- UMAG_12336 (XP_011392759.1): uncharacterized protein
- UMAG_06362 (XP_011392656.1): uncharacterized protein. predicted role: other
- UMAG_06363 (XP_011392657.1): serine/threonine protein kinase ATG1. predicted role: regulatory; domains Pkinase
- UMAG_12337 (XP_011392760.1): uncharacterized protein
- UMAG_06365 (XP_011392658.1): uncharacterized protein
- UMAG_06366 (XP_011392659.1): uncharacterized protein
- UMAG_06367 (XP_011392660.1): uncharacterized protein
- UMAG_06368 (XP_011392661.1): putative ribonucleotide-diphosphate reductase subunit RNR2
- UMAG_10996 (XP_011392736.1): uncharacterized protein. predicted role: biosynthetic, additional; domains PF00561
- UMAG_06370 (XP_011392662.1): uncharacterized protein
- UMAG_06371 (XP_011392663.1): uncharacterized protein
- UMAG_06372 (XP_011392664.1): uncharacterized protein
- UMAG_10997 (XP_011392737.1): uncharacterized protein
- UMAG_10998 (XP_011392738.1): uncharacterized protein
- UMAG_06374 (XP_011392665.1): uncharacterized protein. predicted role: biosynthetic, additional; domain order NAD_binding_4
- UMAG_10999 (XP_011392739.1): ribosylnicotinamide kinase
- UMAG_06376 (XP_011392666.1): putative Arf family GTPase SAR1
- UMAG_06377 (XP_011392667.1): uncharacterized protein
- UMAG_06378 (XP_011392668.1): uncharacterized protein
- UMAG_11000 (XP_011392740.1): uncharacterized protein
- UMAG_11001 (XP_011392741.1): uncharacterized protein. predicted role: biosynthetic, additional; domain order ECH
- UMAG_11002 (XP_011392742.1): uncharacterized protein
- UMAG_06381 (XP_011392669.1): uncharacterized protein
- UMAG_12338 (XP_011392761.1): uncharacterized protein
- UMAG_06383 (XP_011392670.1): uncharacterized protein. predicted role: regulatory; domains Pkinase
- UMAG_06384 (XP_011392671.1): uncharacterized protein
- UMAG_06385 (XP_011392672.1): uncharacterized protein
- UMAG_06386 (XP_011392673.1): putative branch point bridging protein
- UMAG_06387 (XP_011392674.1): chromatin modification protein
- UMAG_06388 (XP_011392675.1): mitochondrial 37S ribosomal protein MRP2
- UMAG_06389 (XP_011392676.1): uncharacterized protein
- UMAG_06390 (XP_011392677.1): uncharacterized protein
- UMAG_06391 (XP_011392678.1): uncharacterized protein. predicted role: transport
- UMAG_11005 (XP_011392743.1): uncharacterized protein
- UMAG_06393 (XP_011392679.1): uncharacterized protein
- UMAG_06394 (XP_011392680.1): uncharacterized protein
- UMAG_06395 (XP_011392681.1): uncharacterized protein
- UMAG_06396 (XP_011392682.1): uncharacterized protein
- UMAG_06397 (XP_011392683.1): U2-type spliceosomal complex subunit CWC21
- UMAG_06398 (XP_011392684.1): uncharacterized protein
- UMAG_06399 (XP_011392685.1): uncharacterized protein
- UMAG_06400 (XP_011392686.1): uncharacterized protein. predicted role: biosynthetic, additional; domains Acyl-CoA_dh_N, Acyl-CoA_dh_M, Acyl-CoA_dh_1
- UMAG_06401 (XP_011392687.1): uncharacterized protein
- UMAG_06402 (XP_011392688.1): putative mini-chromosome maintenance complex protein 7
- UMAG_11007 (XP_011392744.1): uncharacterized protein
- UMAG_11237 (XP_011392745.1): uncharacterized protein
- UMAG_06404 (XP_011392689.1): putative thioredoxin peroxidase. predicted role: biosynthetic, additional
- UMAG_06405 (XP_011392690.1): uncharacterized protein
- UMAG_06406 (XP_011392691.1): uncharacterized protein
- UMAG_06407 (XP_011392692.1): putative actin cytoskeleton organization and biogenesis-related protein. predicted role: biosynthetic, additional; domains RimK
- UMAG_06408 (XP_011392693.1): uncharacterized protein
- UMAG_11238 (XP_011392746.1): uncharacterized protein
- UMAG_06410 (XP_011392694.1): uncharacterized protein
- UMAG_06411 (XP_011392695.1): aspartate--tRNA ligase MSD1
- UMAG_06412 (XP_011392696.1): uncharacterized protein
- UMAG_06413 (XP_011392697.1): uncharacterized protein
- UMAG_06414 (XP_011392698.1): uncharacterized protein. predicted role: biosynthetic, additional; domain order SAT - PKS_KS(Iterative-KS) - ACP - PP-binding - Thioesterase
- UMAG_11239 (XP_011392747.1): uncharacterized protein
- UMAG_06416 (XP_011392699.1): uncharacterized protein
- UMAG_06417 (XP_011392700.1): uncharacterized protein
- UMAG_06418 (XP_011392701.1): uncharacterized protein. predicted role: biosynthetic; domain order PKS_KS(Iterative-KS) - PKS_AT - PT - Thioesterase
- UMAG_06419 (XP_011392702.1): uncharacterized protein
- UMAG_06420 (XP_011392703.1): uncharacterized protein
- UMAG_06421_rename1 (XP_011392705.1): uncharacterized protein
- UMAG_06421 (XP_011392704.1): uncharacterized protein
- UMAG_06422 (XP_011392706.1): uncharacterized protein. predicted role: biosynthetic, additional; domains APH
- UMAG_11241 (XP_011392748.1): hexadecenal dehydrogenase. predicted role: biosynthetic, additional; domains Aldedh
- UMAG_06425 (XP_011392707.1): uncharacterized protein
- UMAG_06426 (XP_011392708.1): 1-acylglycerol-3-phosphate O-acyltransferase SLC1. predicted role: biosynthetic, additional
- UMAG_06427 (XP_011392709.1): uncharacterized protein
- UMAG_06428 (XP_011392710.1): uncharacterized protein
- UMAG_06429 (XP_011392711.1): uncharacterized protein
- UMAG_06430 (XP_011392712.1): putative chaperone ATPase. predicted role: other
- UMAG_06431 (XP_011392713.1): uncharacterized protein
- UMAG_06433 (XP_011392714.1): K, P-type ATPase. predicted role: other
- UMAG_06434 (XP_011392715.1): uncharacterized protein
- UMAG_06439 (XP_011392716.1): uncharacterized protein
- UMAG_06440 (XP_011392717.1): uncharacterized protein
- UMAG_12043 (XP_011392751.1): uncharacterized protein
- UMAG_12044 (XP_011392752.1): putative protein transporter TIM9
- UMAG_06443 (XP_011392718.1): putative translation initiation factor 6
- UMAG_12045 (XP_011392753.1): uncharacterized protein
- UMAG_12046 (XP_011392754.1): uncharacterized protein
- UMAG_12047 (XP_011392755.1): uncharacterized protein
- UMAG_06445 (XP_011392719.1): protein-arginine N-methyltransferase SFM1
- UMAG_12048 (XP_011392756.1): putative GTP cyclohydrolase I
- UMAG_12049 (XP_011392757.1): uncharacterized protein
- UMAG_06448 (XP_011392720.1): ribosomal 40S subunit protein S25
- UMAG_12050 (XP_011392758.1): putative F1F0-ATPase complex, subunit FO D
- UMAG_06450 (XP_011392721.1): cAMP-dependent protein kinase type II regulatory chain. predicted role: regulatory
- UMAG_15103 (XP_011392764.1): uncharacterized protein
- UMAG_12339 (XP_011392762.1): uncharacterized protein
- UMAG_06453 (XP_011392722.1): uncharacterized protein
- UMAG_06454 (XP_011392723.1): uncharacterized protein
- UMAG_06455 (XP_011392724.1): uncharacterized protein. predicted role: biosynthetic, additional; domains PF00561, Peptidase_S9
- UMAG_06456 (XP_011392725.1): uncharacterized protein
- UMAG_06458 (XP_011392726.1): ustilagic acid biosynthesis regulator rua1
- UMAG_06459 (XP_011392727.1): Cytochrome P450 monooxygenase involved in Ustilagic Acid production. predicted role: biosynthetic, additional; domains p450
- UMAG_06460 (XP_011392728.1): fatty acid synthase FAS2. predicted role: biosynthetic, additional; domain order PKS_AT - PKS_KS(Iterative-KS)
- UMAG_06461 (XP_011392729.1): ABC transporter. predicted role: transport
- UMAG_06462 (XP_011392730.1): Ustilagic Acid acyltransferase. predicted role: biosynthetic, additional; domains Transferase
- UMAG_11812 (XP_011392749.1): Cytochrome P450 enzyme invovled in Glycolipid production. predicted role: biosynthetic, additional; domains p450
- UMAG_06464 (XP_011392731.1): uncharacterized protein
- UMAG_06465 (XP_011392732.1): uncharacterized protein
- UMAG_06466 (XP_011392733.1): Ustilagic Acid hydroxylase. predicted role: biosynthetic, additional; domain order NAD_binding_4
- UMAG_06467 (XP_011392734.1): Ustilagic Acid glycosyl transferase
- UMAG_11813 (XP_011392750.1): uncharacterized protein
- UMAG_12340 (XP_011392763.1): alpha-hydroxylase AHD1

References: PMID 21926207, PMID 20173069, PMID 17850255, PMID 15932999